SOX9 (SRY-box transcription factor 9) (part 1 of 2)
Homo sapiens, CollecTRI2

Regulator class: DNA-binding transcription factor
Content: signed links from curated resources and from text mining of abstracts (ExTRI2); counts in brackets are statements of an increase or a decrease

Activated targets (248):
- ABCC3: ExTRI2; PMID 31863486
- ABCG2: ExTRI2 (2 up, 0 down); PMID 32554246, 32724162
- ACAN: ExTRI2, GEREDB, NTNU Curated (49 up, 5 down); PMID 20940257, 10753864, 22820679, 10980415, 12681949, 24604556, 34308765, 32589824 and 50 more
- ACTA1: ExTRI2 (4 up, 0 down); PMID 35611752, 26341967, 35586685, 34596216
- ACTA2: ExTRI2; PMID 35586685
- ACTG2: ExTRI2; PMID 34596216
- ADAM17: ExTRI2, NTNU Curated (2 up, 0 down); PMID 23548270
- AKT1: ExTRI2 (3 up, 0 down); PMID 33957202, 26384302, 32901875, 29456713
- ALDH1A1: ExTRI2; PMID 31658996, 28912540
- ALDH1A3: ExTRI2; PMID 30622340
- AMH: ExTRI2, TRRUST, NTNU Curated, DoRothEA_A (38 up, 2 down); PMID 11097782, 9774680, 24705165, 12732652, 21187121, 11259267, 14689607, 9707325 and 28 more
- ANXA2P2: ExTRI2; PMID 35083143
- AQP3: ExTRI2; PMID 36343245
- AR: ExTRI2, TRRUST, GEREDB, NTNU Curated (3 up, 1 down); PMID 17234760, 15077158
- BAG1 (BAG cochaperone 1): ExTRI2, GEREDB, NTNU Curated (2 up, 0 down); PMID 17950682
- BCAN: ExTRI2; PMID 23027386
- BDNF: ExTRI2; PMID 29105838
- BEST1: ExTRI2, TRRUST, SIGNOR, GEREDB, NTNU Curated, Pavlidis2021 (10 up, 0 down); PMID 20530484
- BHLHE40: Pavlidis2021; PMID 26525672
- BMI1: ExTRI2, Pavlidis2021 (5 up, 1 down); PMID 22246670, 31941916, 22361729
- BTN1A1: Pavlidis2021; PMID 26525672
- CAP2: ExTRI2; PMID 34012625
- CASP1 (caspase 1): ExTRI2; PMID 35686454
- CATSPER1: ExTRI2, NTNU Curated (2 up, 0 down); PMID 25101494, 23313885
- CBLN4: ExTRI2, GEREDB, NTNU Curated (3 up, 0 down); PMID 19211811
- CCN2: ExTRI2, GEREDB, NTNU Curated, Pavlidis2021 (5 up, 3 down); PMID 20571031, 27436052, 27734377
- CCND1: ExTRI2, NTNU Curated (6 up, 1 down); PMID 19725955, 28277188, 26617720, 32169782, 23711496, 26384302, 33811247, 27457505
- CDH2: ExTRI2, NTNU Curated (12 up, 1 down); PMID 11514554, 32565972, 23253807, 37720443, 37315400, 31289532, 27191261, 35929504
- CDK4: ExTRI2, TRRUST (4 up, 1 down); PMID 20651055, 26617720
- CDKL5: ExTRI2; PMID 33044867
- CDKN1A: ExTRI2, TRRUST, SIGNOR, GEREDB, NTNU Curated, Pavlidis2021, DoRothEA_A (12 up, 7 down); PMID 19273910, 20651055, 11514554, 35840806, 36775446, 23711496, 22698986, 30642390 and 1 more
- CDKN1B: ExTRI2 (2 up, 0 down); PMID 31221478, 26384302, 27605455
- CDKN2A: ExTRI2; PMID 22246670
- CHEK1: ExTRI2; PMID 30420613
- CHST11: ExTRI2; PMID 23027386
- CITED1: ExTRI2; PMID 28459107
- CLDN1: ExTRI2; PMID 32661114
- CLDN2 (claudin 2): ExTRI2; PMID 35965621
- COL11A2: ExTRI2, TRRUST, SIGNOR, GEREDB, NTNU Curated (11 up, 0 down); PMID 12783851, 10980415, 20940257, 15694126, 10319868, 12837698, 10777565, 17440973
- COL1A2: TFactS; PMID 19828133
- COL27A1 (collagen type XXVII alpha 1 chain): ExTRI2 (2 up, 0 down); PMID 15922909
- COL2A1: ExTRI2, TRRUST, GOA, SIGNOR, GEREDB, NTNU Curated, Pavlidis2021 (107 up, 11 down); PMID 18636947, 20529846, 12713737, 15623506, 18759300, 20039424, 22110751, 10980415 and 92 more
- COL4A1: ExTRI2; PMID 23325811
- COL4A2: ExTRI2, GEREDB, NTNU Curated (8 up, 0 down); PMID 17525254, 23325811
- COL9A1: ExTRI2, NTNU Curated, DoRothEA_A (6 up, 0 down); PMID 12399468, 17264118, 23254326, 25048791, 31732751, 32878268
- COL9A2: ExTRI2, SIGNOR, GEREDB, NTNU Curated (6 up, 0 down); PMID 10980415, 12837698, 33522294
- COL9A3: ExTRI2; PMID 33526661
- COMMD3-BMI1: Pavlidis2021; PMID 22246670
- COMP: ExTRI2, NTNU Curated, Pavlidis2021, DoRothEA_A (15 up, 0 down); PMID 17485346, 26162802
- CREB3L2 (cAMP responsive element binding protein 3 like 2): ExTRI2; PMID 24711445
- CTNNB1: ExTRI2, NTNU Curated (15 up, 7 down); PMID 22523547, 37064878, 32661114, 28277188, 37315400, 37165199, 37668416, 38212314 and 12 more
- CXCL5: ExTRI2; PMID 35038357
- CXCL6: ExTRI2; PMID 33667385
- CYP26B1: ExTRI2, NTNU Curated (9 up, 0 down); PMID 21757499, 30991836, 26108792
- DCC: ExTRI2, TRRUST, SIGNOR (4 up, 0 down); PMID 19745029
- DCT: ExTRI2, TRRUST, GEREDB; PMID 17702866
- DCTN6: ExTRI2; PMID 27605455
- DHCR24: ExTRI2 (2 up, 0 down); PMID 34624089
- DMBT1 (deleted in malignant brain tumors 1): ExTRI2, GEREDB (2 up, 0 down); PMID 20138038
- DMRT2: ExTRI2; PMID 33707608
- ERBB2: ExTRI2; PMID 25336113
- ERBB3 (erb-b2 receptor tyrosine kinase 3): ExTRI2; PMID 15096597
- ETS1: ExTRI2; PMID 26885752
- ETV2: NTNU Curated; PMID 22613723
- ETV5: ExTRI2 (5 up, 1 down); PMID 27498191, 25145279, 27656672
- FARSA: ExTRI2 (2 up, 0 down); PMID 33318478
- FGF1: ExTRI2 (3 up, 0 down); PMID 34156114
- FGF10: ExTRI2; PMID 24924191
- FGF7 (fibroblast growth factor 7): ExTRI2 (3 up, 0 down); PMID 35428876
- FGF9: ExTRI2, GEREDB (7 up, 0 down); PMID 16700629, 38053127, 27495231, 18155190, 19429785, 26401661
- FGFR2: ExTRI2 (5 up, 0 down); PMID 35428876, 18325490, 24924191
- FLT4: ExTRI2; PMID 24274029
- FOS: Pavlidis2021; PMID 26525672
- FOXA1: ExTRI2 (2 up, 0 down); PMID 31221478
- FOXA2: ExTRI2; PMID 21829703
- FOXE1: ExTRI2; PMID 35140269
- FOXK2: ExTRI2 (2 up, 0 down); PMID 28007600
- FOXO3: ExTRI2 (2 up, 0 down); PMID 33791290, 26384302
- FOXP1: ExTRI2; PMID 31698267
- FURIN: ExTRI2, NTNU Curated, Pavlidis2021 (4 up, 0 down); PMID 17360815
- FXYD3: ExTRI2; PMID 30206184
- FZD1: ExTRI2 (3 up, 0 down); PMID 25197350
- FZD10: ExTRI2 (3 up, 0 down); PMID 37668416
- FZD8: ExTRI2; PMID 28279198
- GAS7: GEREDB; PMID 18455446
- GFAP: ExTRI2 (7 up, 0 down); PMID 30334860, 31814695, 27709799, 23027386
- GJA1: ExTRI2; PMID 30080944, 33088929
- GLI2: ExTRI2, GEREDB; PMID 19759178, 29659575
- GLS: ExTRI2; PMID 32470321
- GSDMD: ExTRI2; PMID 35686454
- GSK3B: ExTRI2; PMID 29980721, 35401100
- GSTM1: ExTRI2; PMID 19098141
- H19: ExTRI2, NTNU Curated (6 up, 0 down); PMID 23727861, 32579217, 20529846
- HAND2: Pavlidis2021; PMID 26525672
- HAPLN1: ExTRI2, NTNU Curated, DoRothEA_A (4 up, 0 down); PMID 23468913, 15456769, 17935617, 22046352
- HES1: ExTRI2, TRRUST, NTNU Curated, Pavlidis2021, DoRothEA_A (13 up, 0 down); PMID 19322650, 17267606, 32879444, 33725319, 33497866, 33536580
- HIVEP3: ExTRI2; PMID 24493929
- HNF1B: ExTRI2; PMID 21829703
- HOPX: ExTRI2 (4 up, 0 down); PMID 36067402, 22361729
- HPGDS: NTNU Curated; PMID 17277314
- IFIT3: ExTRI2; PMID 25650658
- IGF1: ExTRI2; PMID 22215151
- IGFBP4: ExTRI2, NTNU Curated (3 up, 0 down); PMID 23660500
- IHH: ExTRI2; PMID 30272322, 24604556
- IL18: ExTRI2; PMID 35686454
- IL1B: ExTRI2 (2 up, 0 down); PMID 29879429, 35686454
- IL6: ExTRI2 (4 up, 0 down); PMID 37717559, 29879429, 36642539, 35686454
- INHBB: ExTRI2 (2 up, 0 down); PMID 34543458, 33246092
- INS: NTNU Curated (2 up, 0 down); PMID 21983268
- ITGA10 (integrin subunit alpha 10): ExTRI2, NTNU Curated; PMID 16684505
- JAG1: ExTRI2; PMID 30201496
- JUN: ExTRI2; PMID 28085489
- JUNB: Pavlidis2021 (0 up, 2 down); PMID 26525672
- KRT14: ExTRI2; PMID 34456192
- KRT15: ExTRI2 (2 up, 0 down); PMID 21747610, 29980721
- KRT18: ExTRI2; PMID 34456192
- KRT8: ExTRI2; PMID 23064761
- LASP1: ExTRI2; PMID 29138807
- LEF1: ExTRI2, Pavlidis2021; PMID 26525672, 36637582
- LGALS4: ExTRI2; PMID 27310669
- LRP6: ExTRI2 (3 up, 1 down); PMID 23306204, 34520801
- LXN: ExTRI2, GEREDB (2 up, 0 down); PMID 19059214
- LYVE1: ExTRI2; PMID 24274029
- MAFB: ExTRI2 (2 up, 0 down); PMID 32234710
- MALAT1: ExTRI2; PMID 29212230
- MAML2 (mastermind like transcriptional coactivator 2): ExTRI2; PMID 33597243
- MAPK8 (mitogen-activated protein kinase 8): ExTRI2; PMID 28085489
- MATN1 (matrilin 1): NTNU Curated, DoRothEA_A (2 up, 0 down); PMID 23860260
- MECOM: ExTRI2, Pavlidis2021 (2 up, 0 down); PMID 26525672, 33762742
- MEIS1: ExTRI2; PMID 30355480
- MEST: ExTRI2; PMID 24347469
- MIA: ExTRI2, TRRUST, NTNU Curated, Pavlidis2021, DoRothEA_A (14 up, 0 down); PMID 12783851, 10320524, 23727861, 15722556, 10571689, 18438857, 21726432, 12133909
- MIR140: ExTRI2, NTNU Curated (5 up, 0 down); PMID 22547066, 22052544, 30392800, 21872590
- MIR381 (microRNA 381): ExTRI2; PMID 26184031
- MIR455: ExTRI2; PMID 34230481
- MIR574: ExTRI2 (2 up, 0 down); PMID 23626837
- MITF: ExTRI2, TRRUST, GEREDB (2 up, 0 down); PMID 17702866
- MKLN1: ExTRI2 (2 up, 0 down); PMID 35138470
- MOGAT2: ExTRI2; PMID 9858536
- MTOR: ExTRI2 (2 up, 0 down); PMID 29550418, 32411238
- MYC: ExTRI2 (6 up, 2 down); PMID 37491298, 33957202, 28277188, 37668416, 32398735, 36219398, 27429045, 31631582
- MYH14: ExTRI2; PMID 30021842
- MYOCD: ExTRI2, NTNU Curated (2 up, 1 down); PMID 23671695, 30742666
- NANOG: ExTRI2 (3 up, 0 down); PMID 36541373
- NCAN: ExTRI2 (3 up, 0 down); PMID 27317830, 23027386
- NEAT1: ExTRI2; PMID 33633109
- NEDD9: ExTRI2; PMID 29084958, 30642390
- NES: TRRUST, GEREDB, NTNU Curated (3 up, 0 down); PMID 19845757, 18923447
- NEUROG3: ExTRI2, GEREDB, NTNU Curated (10 up, 3 down); PMID 17563382, 22675211, 21829703, 21983268, 26464216, 19487809, 36430529, 27585590 and 1 more
- NFIA: ExTRI2, Pavlidis2021 (4 up, 0 down); PMID 26525672, 37315400, 28892058
- NFKB1: ExTRI2; PMID 10652367
- NKX3-2: ExTRI2, TFactS, NTNU Curated, DoRothEA_A (5 up, 0 down); PMID 19306868, 32565827
- NKX6-1: ExTRI2 (2 up, 0 down); PMID 21983268
- NLRP3: ExTRI2; PMID 35686454
- NOG: ExTRI2; PMID 11869287, 24604556
- NOTCH2: ExTRI2; PMID 31469182
- NR0B2: ExTRI2; PMID 37649095
- NR5A1: TRRUST; PMID 11875113, 24591553
- NTF3: ExTRI2, NTNU Curated (2 up, 0 down); PMID 21508350
- NWD1 (NACHT and WD repeat domain containing 1): GOA; PMID 24681825
- OLIG2: ExTRI2; PMID 32191207
- ONECUT1: ExTRI2; PMID 21829703
- PADI2: ExTRI2 (2 up, 0 down); PMID 30185873
- PAX6: ExTRI2 (2 up, 0 down); PMID 21983268
- PAX8: ExTRI2; PMID 35140269
- PDGFA: ExTRI2 (3 up, 0 down); PMID 34156114
- PDGFRA: ExTRI2; PMID 25150063
- PDX1: ExTRI2, NTNU Curated, Pavlidis2021 (3 up, 0 down); PMID 21829703, 20448145
- PGK1: ExTRI2; PMID 37935325
- PHEX: ExTRI2, GEREDB (2 up, 0 down); PMID 11517178
- PITX2: ExTRI2, Pavlidis2021; PMID 26525672
- POSTN: ExTRI2 (2 up, 0 down); PMID 26412079
- PPARG: ExTRI2; PMID 27771230
- PRELP: Pavlidis2021; PMID 26525672
- PRG4: ExTRI2; PMID 34063989
- PROM1: ExTRI2 (2 up, 0 down); PMID 34571027
- PROX1: ExTRI2; PMID 24274029
- PTF1A: ExTRI2; PMID 36430529
- PTGDR: ExTRI2 (2 up, 0 down); PMID 33318478
- PTGDS (prostaglandin D2 synthase): ExTRI2 (5 up, 0 down); PMID 30954702, 17277314, 21887724, 19429785, 18155190
- PTHLH: ExTRI2, GEREDB, NTNU Curated (6 up, 0 down); PMID 19759178, 30272322, 22742415
- PTK2B: ExTRI2; PMID 20737507
- PTK7: ExTRI2; PMID 36202326
- PTTG1: ExTRI2; PMID 32277958
- PXN-AS1: ExTRI2; PMID 32329150
- RAP1A (RAP1A, member of RAS oncogene family): ExTRI2; PMID 37919693
- RAP1GAP: ExTRI2; PMID 37919693
- RELA: ExTRI2; PMID 33781831
- RETN: ExTRI2; PMID 29198531
- RGR: ExTRI2, NTNU Curated, DoRothEA_A (3 up, 0 down); PMID 24634209
- RLBP1: ExTRI2, NTNU Curated; PMID 24634209
- RPE65: ExTRI2, NTNU Curated (2 up, 0 down); PMID 24634209, 25490979
- RPP14: ExTRI2; PMID 22698986
- RXFP2: ExTRI2, TRRUST, NTNU Curated (4 up, 0 down); PMID 19416188, 17615407
- S100A1: ExTRI2; PMID 17935617, 25152033
- S100B: ExTRI2; PMID 25152033
- SCX: ExTRI2; PMID 31320326, 12168674
- SEC63: ExTRI2; PMID 33512716
- SEMA3C: ExTRI2; PMID 30021842
- SEMA3D: ExTRI2; PMID 30021842
- SF1: ExTRI2, TRRUST (2 up, 0 down); PMID 12837698, 11875113
- SIX1 (SIX homeobox 1): ExTRI2; PMID 35432734
- SLC2A3: ExTRI2; PMID 34306344
- SLC6A1: ExTRI2; PMID 23027386
- SMAD3: ExTRI2 (2 up, 0 down); PMID 31496660
- SNAI1: ExTRI2; PMID 31289532
- SNAI2: ExTRI2, GEREDB, NTNU Curated, Pavlidis2021 (6 up, 0 down); PMID 16510505, 27758880, 26841870
- SOX10: ExTRI2, TRRUST, NTNU Curated (6 up, 3 down); PMID 15896776, 18950534, 24924191, 33985544, 22837482, 34039376, 25629959, 36343245 and 1 more
- SOX4: ExTRI2, Pavlidis2021 (2 up, 0 down); PMID 26525672, 28279198
- SOX5: ExTRI2 (2 up, 0 down); PMID 29659575, 12414734, 20067399
- SOX6 (SRY-box transcription factor 6): ExTRI2 (2 up, 0 down); PMID 29659575, 20067399, 12414734
- SOX8: ExTRI2 (2 up, 0 down); PMID 24449344, 15056615, 26108792
- SOX9: NTNU Curated; PMID 21412441, 11606049
- SP7: ExTRI2 (3 up, 1 down); PMID 20404928, 33838353, 34700039, 16203988
- SPRY2 (sprouty RTK signaling antagonist 2): ExTRI2; PMID 18325490
- SST: ExTRI2; PMID 23449223
- STAT3 (signal transducer and activator of transcription 3): ExTRI2; PMID 35562901, 37963469
- TAB2: ExTRI2; PMID 28279198
- TBX1: ExTRI2; PMID 35098443
- TBX20: Pavlidis2021; PMID 26525672
- TCF4: ExTRI2; PMID 27043282
- TCF7L2 (transcription factor 7 like 2): ExTRI2 (2 up, 0 down); PMID 23306204
- TES: ExTRI2; PMID 22294746, 21412441
- TFAP2E: ExTRI2, NTNU Curated (2 up, 0 down); PMID 19476490
- TGFB1: ExTRI2 (5 up, 0 down); PMID 35586685, 35432734, 34531378, 29879429
- TNC: ExTRI2 (2 up, 0 down); PMID 26412079
- TNF (tumor necrosis factor): ExTRI2 (4 up, 2 down); PMID 10652367, 29879429, 35686454, 36642539
- TNFRSF11A: ExTRI2; PMID 33794893
- TOLLIP: ExTRI2; PMID 35720190
- TRIB3: ExTRI2 (2 up, 0 down); PMID 37717559
- TRIM59: ExTRI2; PMID 29386185
- TRPV4: ExTRI2; PMID 17804410
- TSPAN8: ExTRI2; PMID 34163029
- TUBB3: ExTRI2, NTNU Curated (3 up, 0 down); PMID 24661907
- TWIST1 (twist family bHLH transcription factor 1): ExTRI2, Pavlidis2021; PMID 26525672
- TXNIP: ExTRI2 (3 up, 0 down); PMID 36642539
- TYR: ExTRI2, TRRUST, GEREDB; PMID 17702866
- UGT8: ExTRI2 (2 up, 0 down); PMID 34872002
- USP47: ExTRI2; PMID 29162839
- VGF: ExTRI2 (2 up, 0 down); PMID 32887795
- VIM: ExTRI2 (8 up, 0 down); PMID 32661114, 31814695, 31289532, 30854812, 26341967, 33723940, 30559459, 35929504
- VNN1: ExTRI2, NTNU Curated, Pavlidis2021 (3 up, 0 down); PMID 15590666, 17440973
- VTCN1 (V-set domain containing T cell activation inhibitor 1): ExTRI2; PMID 37963469
- WNT5A: ExTRI2 (2 up, 0 down); PMID 26278011, 29656141
- WWP1: ExTRI2; PMID 30392800
- WWP2: ExTRI2 (2 up, 0 down); PMID 30392800, 21170031, 21872590
- ZEB1: ExTRI2 (2 up, 0 down); PMID 32661114, 30564749
- ZNF185: ExTRI2; PMID 17360815

Repressed targets (101):
- BGLAP (bone gamma-carboxyglutamate protein): ExTRI2 (0 up, 2 down); PMID 23711496, 33838353
- GCG (glucagon): ExTRI2, NTNU Curated (1 up, 1 down); PMID 21983268
- SLC6A19 (solute carrier family 6 member 19): ExTRI2, NTNU Curated (0 up, 2 down); PMID 24121511
